# Grip1 (glutamate receptor interacting protein 1)

Organism: Rattus norvegicus
Source: PhosphoSitePlus regulatory sites

Modified sites with a known effect (2):
- S917 phosphorylation: EATIMSGsTMSLNHE | function: phosphorylation | note: Wild-type GRIP1 and mutant S19A there was a reduction in GluR2 surface expression, while S917 had no effect. | PMID 17121843
- T956 phosphorylation: SQTTRSNtLPSDVGR | function: molecular association, regulation | process: cytoskeletal reorganization | protein binding: 14-3-3 beta (induced); KIF5B (disrupted) | note: interaction leads to releasing of GRIP1 from the kinesin-1 motor complex, increase dendritic arborization | PMID 24576423

Protein type: Adaptor/scaffold
UniProt: P97879
